RPIA (Homo sapiens): relations recorded in KEGG
Pathway Commons derived these pairs by rule from the database's reactions. Any PMIDs belong to those reactions, and may not test the pair.

RPIA catalyses a step that follows the step catalysed by ADPRM [PMID 14988808, 17052728, 18462755, 21389046, 25692488]; NUDT5 [PMID 10567213, 10722730, 12717453, 14988808, 17052728, 18462755 and 2 more]; NUDT9.